Kcnj10
Organism: Mus musculus
Protein name: ATP-sensitive inward rectifier potassium channel 10

Ligands in cell-cell communication lists:
- Il16 (Pro-interleukin-16): listed by Baccin 2020, Cain 2020, CellTalkDB, LIANA mouse consensus, NicheNet v1, OmniPath ligrecextra, Skelly 2018; predicted; Interleukin; secreted ligand; curators' verdict: irrelevant; PMID 10479680, 16189514, 32196115